# gpi anchored
Organism: Homo sapiens
Source: HPMR, functional category of intercellular communication
Parent category: receptor

Members (4):
1. GFRA1, GFRA2, GFRA3, GFRA4